belinostat
Mus musculus, Comparative Toxicogenomics Database, MeSH C487081

Belinostat results in decreased expression of mRNA:
- Cdc25c, Ddb2, Fancg, Ogg1, Rad17, Rad18, Rad51c, Rad9a, Rev1, Trp53, Ung, Xrcc1 (PMID 29733868)

Belinostat results in decreased expression of protein:
- Exo1, Ogg1, Rad51c, Trp53, Xrcc1 (PMID 29733868)

Belinostat results in increased expression of mRNA:
- Gadd45a, Hus1, Mpg, Parp1, Ppp1r15a (PMID 29733868)

Belinostat affects the expression of mRNA:
- Eef1a1, Tuba1a (PMID 27015953)

Belinostat results in increased expression of protein:
- Gadd45a, Parp1 (PMID 29733868)

Effects on cell and tissue processes:
- belinostat results in increased DNA modification, in Bone Marrow (PMID 29733868)
- [belinostat results in increased DNA modification] which results in increased oxidation of Purines, in Bone Marrow (PMID 29733868)
- [belinostat results in increased DNA modification] which results in increased oxidation of Pyrimidines, in Bone Marrow (PMID 29733868)
- belinostat results in increased positive regulation of apoptotic process, in Bone Marrow (PMID 29733868)
- belinostat results in increased positive regulation of cell death, in Embryonic Stem Cells, Cells, Cultured (PMID 27015953)
- belinostat results in increased positive regulation of cell death, in Neural Stem Cells, Cells, Cultured (PMID 27015953)
